A drug

## Properties
Component: Ethinylestradiol, Levonorgestrel

## Efficacy
Contraceptive, Menstruation disorder agent

## Metabolism
Enzyme: CYP3A4

## Interactions
Drug interaction

## Class
Metabolizing enzyme substrate
DG01633  CYP3A/CYP3A4 substrate
DG02913  CYP3A4 substrate

This drug is Ethinylestradiol and levonorgestrel.
KEGG drug D04482
Also called: Ange (TN); Levora (TN); Lo/ovral (TN); Seasonique (TN); Triphasil-21 (TN); Trivora (TN)

## Products
AFIRMELLE (Aurobindo Pharma Limited), ALTAVERA (Bryant Ranch Prepack), ALTAVERA (Xiromed), AMETHYST (Teva Pharmaceuticals), ASHLYNA (A-S Medication Solutions), ASHLYNA (Glenmark Pharmaceuticals), AUBRA EQ (Afaxys Pharma), AUBRA EQ (Bryant Ranch Prepack), AVIANE (Proficient Rx LP), AVIANE (Teva Pharmaceuticals USA), AYUNA (Aurobindo Pharma Limited), CAMRESE (Teva Pharmaceuticals USA), CAMRESE LO (Teva Pharmaceuticals USA), CHATEAL EQ (Afaxys Pharma), CHATEAL EQ (Redpharm Drug), DAYSEE (Lupin Pharmaceuticals), DOLISHALE (Ingenus Pharmaceuticals), ENPRESSE (Teva Pharmaceuticals USA), FALMINA (Northstar Rx LLC), ICLEVIA (Aurobindo Pharma Limited), INTROVALE (Xiromed LLC), INTROVALE (Xiromed), JAIMIESS (Bryant Ranch Prepack), JAIMIESS (Xiromed LLC), JAIMIESS (Xiromed), JOLESSA (Teva Pharmaceuticals USA), JOYEAUX (Xiromed), KURVELO (A-S Medication Solutions), KURVELO (Lupin Pharmaceuticals), LESSINA (Teva Pharmaceuticals USA), LEVONEST (A-S Medication Solutions), LEVONEST (Northstar Rx LLC), LEVONORGESTREL AND ETHINYL ESTRADIOL (Glenmark Pharmaceuticals), LEVONORGESTREL AND ETHINYL ESTRADIOL (Glenmark Pharmaceuticals), LEVONORGESTREL AND ETHINYL ESTRADIOL (Lupin Pharmaceuticals), LEVONORGESTREL AND ETHINYL ESTRADIOL (Lupin Pharmaceuticals), LEVONORGESTREL AND ETHINYL ESTRADIOL (Lupin Pharmaceuticals), LEVONORGESTREL AND ETHINYL ESTRADIOL (Mylan Pharmaceuticals), LEVONORGESTREL AND ETHINYL ESTRADIOL (Mylan Pharmaceuticals), LEVONORGESTREL AND ETHINYL ESTRADIOL (Mylan Pharmaceuticals), LEVONORGESTREL AND ETHINYL ESTRADIOL (Naari Pte Limited), LEVONORGESTREL AND ETHINYL ESTRADIOL (Naari Pte Limited), LEVONORGESTREL AND ETHINYL ESTRADIOL AND ETHINYL ESTRADIOL (Lupin Pharmaceuticals), LEVONORGESTREL AND ETHINYL ESTRADIOL AND ETHINYL ESTRADIOL (Mylan Pharmaceuticals), LEVONORGESTREL AND ETHINYL ESTRADIOL AND ETHINYL ESTRADIOL (Mylan Pharmaceuticals), LEVONORGESTREL AND ETHINYL ESTRADIOL AND ETHINYL ESTRADIOL (Mylan Pharmaceuticals), LEVONORGETSREL AND ETHINYL ESTRADIOL (Camber Pharmaceuticals), LEVORA (Mayne Pharma), LOJAIMIESS (Xiromed LLC), LUTERA (Mayne Pharma), MARLISSA (Glenmark Pharmaceuticals), MINZOYA (Lupin Pharmaceuticals), PORTIA (Teva Pharmaceuticals USA), RIVELSA (Teva Pharmaceuticals USA), ROSYRAH (Xiromed), SETLAKIN (Northstar Rx LLC), SIMPESSE (Aurobindo Pharma Limited), SRONYX (Mayne Pharma), VIENVA (Xiromed), VIENVA TM (A-S Medication Solutions), VIENVA TM (Bryant Ranch Prepack)

## Classification
Anatomical Therapeutic Chemical (ATC) classification > G GENITO URINARY SYSTEM AND SEX HORMONES > G03 SEX HORMONES AND MODULATORS OF THE GENITAL SYSTEM > G03A HORMONAL CONTRACEPTIVES FOR SYSTEMIC USE > G03AA Progestogens and estrogens, fixed combinations > G03AA07 Levonorgestrel and ethinylestradiol
Anatomical Therapeutic Chemical (ATC) classification > G GENITO URINARY SYSTEM AND SEX HORMONES > G03 SEX HORMONES AND MODULATORS OF THE GENITAL SYSTEM > G03A HORMONAL CONTRACEPTIVES FOR SYSTEMIC USE > G03AB Progestogens and estrogens, sequential preparations > G03AB03 Levonorgestrel and ethinylestradiol
Anatomical Therapeutic Chemical (ATC) classification > G GENITO URINARY SYSTEM AND SEX HORMONES > G03 SEX HORMONES AND MODULATORS OF THE GENITAL SYSTEM > G03F PROGESTOGENS AND ESTROGENS IN COMBINATION > G03FA Progestogens and estrogens, fixed combinations > G03FA11 Levonorgestrel and estrogen
Anatomical Therapeutic Chemical (ATC) classification > G GENITO URINARY SYSTEM AND SEX HORMONES > G03 SEX HORMONES AND MODULATORS OF THE GENITAL SYSTEM > G03F PROGESTOGENS AND ESTROGENS IN COMBINATION > G03FB Progestogens and estrogens, sequential preparations > G03FB09 Levonorgestrel and estrogen
USP drug classification > Contraceptives > Oral Contraceptives Combinations > Ethinyl Estradiol/ Levonorgestrel
Therapeutic category of drugs in Japan > 2  Agents affecting individual organs > 24  Hormones > 248  Mixed hormone preparations > 2482  Estrogens and progestins
Therapeutic category of drugs in Japan > 2  Agents affecting individual organs > 25  Urogenital and anal organ agents > 254  Contraceptives > 2549  Others
Drug groups > Metabolizing enzyme substrate > DG01633  CYP3A/CYP3A4 substrate > DG02913  CYP3A4 substrate
Drug metabolizing enzymes and transporters [br08309.html] > Drug metabolizing enzymes

## Comment
Combinatin of estrogen and progestin
Ethinylestradiol is primarily metabolized by CYP3A4.
Therapeutic category: 2482 2549
ATC code: G03AA07 G03AB03 G03FA11 G03FB09
Product: D04482<JP/US>

## Cross-references
PubChem: 17398125
